# centrin-2
KEGG ortholog K10840
Symbol: CETN2

## Pathways
Nucleotide excision repair (map03420)

## Functional classification
KEGG Orthology (KO) > Brite Hierarchies > Protein families: genetic information processing > Messenger RNA biogenesis
KEGG Orthology (KO) > Brite Hierarchies > Protein families: genetic information processing > Chromosome and associated proteins
KEGG Orthology (KO) > Brite Hierarchies > Protein families: genetic information processing > DNA repair and recombination proteins
Messenger RNA biogenesis > Eukaryotic type > mRNA surveillance and transport factors > Transport factors > TREX-2 complex
Chromosome and associated proteins > Eukaryotic type > Centrosome formation proteins > Centriole proteins
Chromosome and associated proteins > Eukaryotic type > Centrosome formation proteins > Centrosome duplication proteins > Centriole replication proteins
DNA repair and recombination proteins > Eukaryotic type > SSBR (single strand breaks repair) > NER (nucleotide excision repair) > GGR (global genome repair) factors > XPC-HR23B-CETN2 complex

## Genes in model organisms
Homo sapiens (human): CETN2
Mus musculus (house mouse): Cetn2
Rattus norvegicus (rat): Cetn2
Danio rerio (zebrafish): cetn2, cetn4

## References
Yang CH et al. Mps1 phosphorylation sites regulate the function of centrin 2 in centriole assembly. Mol Biol Cell 21:4361-72 (2010) doi:10.1091/mbc.E10-04-0298
Araki M et al. Centrosome protein centrin 2/caltractin 1 is part of the xeroderma pigmentosum group C complex that initiates global genome nucleotide excision repair. J Biol Chem 276:18665-72 (2001) doi:10.1074/jbc.M100855200
